superpathway of putrescine biosynthesis

Organism: Arabidopsis thaliana
Source: AraCyc PMN 17

Steps:
[putrescine biosynthesis III]
1. H2O + L-arginine <=> urea + L-ornithine (EC 3.5.3.1; ARGINASE-RXN)
   enzyme: arginase, encoded by ARGAH2 (AT4G08870); located in chloroplast; evidence: PMID 28716421. Note: Arabidopsis genome has two copies of arginase, ARGAH1 and ARGAH2. Co-transformation of ARGAH1 or ARGAH2 with the Arabidopsis arginine decarboxylase ACD2 was able to complement a yeast putrescine mutant. Further more, agmatinase activity at low substrate concentration was detected in ARGAH2 in an in vitro enzyme assay. Both ARGAH2 and ACD2 were shown to locate in the chloroplast. The two genes were co-expressed under stress conditions such as drought, oxidative stress, wounding, and methyl jasmonate treatments.
   enzyme: arginase, encoded by ARGAH1 (AT4G08900); evidence: PMID 7770544. Note: A Arabidopsis thaliana cDNA clone was recovered by complementation of an arginase deficient yeast mutant. The isolates of the complemented mutant produced urea in the presence of L-arginine, indicating that the ariginase was present. This enzyme catalyzes the conversion of arginine to ornithine and it occurs as a single copy in the Arabidopsis thaliana genome [PMID 7770544].
2. L-ornithine + H+ => putrescine + CO2 (EC 4.1.1.17; ORNDECARBOX-RXN)
   no enzyme is linked to this step in the database
[putrescine biosynthesis I]
3. L-arginine + H+ => agmatine + CO2 (EC 4.1.1.19; ARGDECARBOX-RXN)
   enzyme: arginine decarboxylase, encoded by ADC2 (AT4G34710), AT2G16500
4. agmatine + H2O => putrescine + urea (EC 3.5.3.11; AGMATIN-RXN)
   enzyme: agmatinase, encoded by ARGAH2 (AT4G08870); located in chloroplast; evidence: PMID 28716421. Note: Arabidopsis genome has two copies of arginase, ARGAH1 and ARGAH2. Co-transformation of ARGAH1 or ARGAH2 with the Arabidopsis arginine decarboxylase ACD2 was able to complement a yeast putrescine mutant. Further more, agmatinase activity at low substrate concentration was detected in ARGAH2 in an in vitro enzyme assay. Both ARGAH2 and ACD2 were shown to locate in the chloroplast. The two genes were co-expressed under stress conditions such as drought, oxidative stress, wounding, and methyl jasmonate treatments.
   enzyme: Arginase 1, mitochondrial, encoded by ARGAH1 (AT4G08900); evidence: PMID 7770544. Note: A Arabidopsis thaliana cDNA clone was recovered by complementation of an arginase deficient yeast mutant. The isolates of the complemented mutant produced urea in the presence of L-arginine, indicating that the ariginase was present. This enzyme catalyzes the conversion of arginine to ornithine and it occurs as a single copy in the Arabidopsis thaliana genome [PMID 7770544].

Genes (4): ARGAH2, ARGAH1, ADC2, ADC1

Identifier: PWY-6305
Pathway class: Putrescine Biosynthesis
Sub-pathways: putrescine biosynthesis III; putrescine biosynthesis I
Linked pathways: putrescine -> spermidine biosynthesis I
